# Hippocalcin-beta2-adaptin complex

Organism: Rattus norvegicus
Source: CORUM
Purification: coimmunoprecipitation
Reference: PMID 16102532

The authors describe that in neurons the hippocalcin-AP2 complex binds TfR in a Ca(2+)-independent manner, whereas the complex only binds to AMPARs, like Glur2 in the presence of Ca(2+). Hippocalcin binds the beta-2-adaptin subunit of the AP2 adaptor complex. The authors state that beta2-adaptin is part of AP2 complex, described in PMID:12086608.

Subunits (2):
- Ap2b1 (adaptor related protein complex 2 subunit beta 1): AP-2 complex subunit beta
- Hpca (hippocalcin): Neuron-specific calcium-binding protein hippocalcin

Functions: intracellular protein transport; protein targeting; protein transport; calcium ion binding
